Network: HCMV UL33 to GNB/G-Rho signaling pathway
KEGG network element N00409, Homo sapiens
Type: Pathogen

Definition:
UL33 -> GNB/G

Steps:
Step 1: UL33 activates GNB/G (GNB1, GNB2, GNB3, GNB4, GNB5, GNG2, GNG3, GNG4, GNG5, GNG7, GNG8, GNG10, GNG11, GNG12, GNG13, GNGT1, GNGT2).

Perturbants:
K22782 (UL33)  UL33; Cytomegalovirus G-protein coupled receptor UL33

Genes:
GNB1; G protein subunit beta 1 (GeneID 2782)
GNB2; G protein subunit beta 2 (GeneID 2783)
GNB3; G protein subunit beta 3 (GeneID 2784)
GNB4; G protein subunit beta 4 (GeneID 59345)
GNB5; G protein subunit beta 5 (GeneID 10681)
GNG2; G protein subunit gamma 2 (GeneID 54331)
GNG3; G protein subunit gamma 3 (GeneID 2785)
GNG4; G protein subunit gamma 4 (GeneID 2786)
GNG5; G protein subunit gamma 5 (GeneID 2787)
GNG7; G protein subunit gamma 7 (GeneID 2788)
GNG8; G protein subunit gamma 8 (GeneID 94235)
GNG10; G protein subunit gamma 10 (GeneID 2790)
GNG11; G protein subunit gamma 11 (GeneID 2791)
GNG12; G protein subunit gamma 12 (GeneID 55970)
GNG13; G protein subunit gamma 13 (GeneID 51764)
GNGT1; G protein subunit gamma transducin 1 (GeneID 2792)
GNGT2; G protein subunit gamma transducin 2 (GeneID 2793)

Network maps:
Chemokine signaling (nt06533)
Human cytomegalovirus (HCMV) (nt06167)

Pathways:
Human cytomegalovirus infection (hsa05163)

Diseases:
Cytomegalovirus infection (H00368)

References:
Casarosa P et al. Constitutive signaling of the human cytomegalovirus-encoded receptor UL33 differs from that of its rat cytomegalovirus homolog R33 by promiscuous activation of G proteins of the Gq, Gi, and Gs classes. J Biol Chem 278:50010-23 (2003) doi:10.1074/jbc.M306530200
Yamauchi J et al. Parallel regulation of mitogen-activated protein kinase kinase 3 (MKK3) and MKK6 in Gq-signaling cascade. J Biol Chem 276:23362-72 (2001) doi:10.1074/jbc.M011752200
De Cesare D et al. Signaling routes to CREM and CREB: plasticity in transcriptional activation. Trends Biochem Sci 24:281-5 (1999) doi:10.1016/S0968-0004(99)01414-0
Couty JP and Gershengorn MC. G-protein-coupled receptors encoded by human herpesviruses. Trends Pharmacol Sci 26:405-11 (2005) doi:10.1016/j.tips.2005.06.004
